Text mining of the figure suggests these Homo sapiens genes: IFNGR2, BICD2, IFNG, IFNGR1, ST6GAL1, JAK2, JAK1, STAT1, IRF9, IRF1, IDO1, GBP1

Caption: The mechanism by which ST6GAL1 promotes tumor immune evasion. ST6GAL1, an enzyme that adds sialic acid to proteins, is abundantly localized in the tumor microenvironment, where it inhibits IFNGR1 phosphorylation through the sialylation of BICD2, thereby suppressing the activation of the IFNGR1/JAK1/STAT1 signaling pathway. This interaction leads to resistance to the antitumor immune response and CRC development. *BICD2, BICD cargo adaptor 2; GBP1, guanylate binding protein 1; IDO1, indoleamine 2,3-dioxygenase 1; ISGs, IFN-stimulating genes; IRF, interferon regulatory factor; IFNG, interferon gamma; IFNGR, interferon gamma receptor; JAK, Janus kinase; NK, natural killer; STAT1, signal transducer and activator of transcription 1; ST6GAL1, ST6 β-galactoside α2,6-sialyltransferase; TH1, helper T
Paper: ST6GAL1-mediated sialylation inhibits the antitumor immune response in colorectal cancer. Yuanchao Shi, et al. Cell Oncol (Dordr). 2025 Dec;48(6). PMC12698818, F7
Pathway figure: Mechanism by which ST6GAL1 promotes tumor immune evasion
